MNXR100352: Glycine oxidase

Reaction: glycine (MNXM29) + O2 (MNXM735438) + H2O (WATER) = glyoxylate (MNXM69) + NH4(+) (MNXM729302) + H2O2 (MNXM732620)
Mass and charge balanced.
EC numbers: 1.4.3.19 (glycine oxidase); 1.4.3.2 (L-amino-acid oxidase); 1.4.3.3 (D-amino-acid oxidase)

The same reaction in each source database:
- BiGG GLYO1 (Glycine oxidase): Glyoxylate + Hydrogen peroxide + Ammonium = Glycine + H2O H2O + O2 O2
- BiGG GLYOp (Glycine oxidase, perixosomal): Glyoxylate + Hydrogen peroxide + Ammonium = H2O H2O + O2 O2 + Glycine
- BiGG GOX (Glycine oxidase): Glyoxylate + H+ + Hydrogen peroxide + Ammonia = Glycine + H2O H2O + O2 O2
- KEGG R00366 (glycine:oxygen oxidoreductase (deaminating); aminoacetic acid:oxygen oxidoreductase (deaminating)): Glycine + H2O + Oxygen <=> Glyoxylate + Ammonia + Hydrogen peroxide
- MetaCyc 1.4.3.19-RXN: glycine + H2O + dioxygen => glyoxylate + ammonium + hydrogen peroxide
- Rhea 11532: glycine + O2 + H2O = glyoxylate + H2O2 + NH4(+)
- SABIO-RK 833: H2O + Glycine + O2 = NH3 + Glyoxylate + H2O2
- ModelSEED rxn00269 (glycine:oxygen oxidoreductase (deaminating); Aminoacetic acid:oxygen oxidoreductase (deaminating); L-amino acid oxidase; Ophio-amino-acid oxidase; R00366; glycine oxidase): H2O + O2 + Glycine = NH3 + H2O2 + Glyoxalate
- ModelSEED rxn38888 (L-amino acid oxidase; Aminoacetic acid:oxygen oxidoreductase (deaminating); L-AMINO-ACID-OXIDASE-RXN.p.chlamyexp.GLY_GLYOX; Ophio-amino-acid oxidase; glycine oxidase; glycine:oxygen oxidoreductase (deaminating)): H2O + O2 + Glycine = NH3 + H2O2 + Glyoxalate
- ModelSEED rxn45441: H2O + O2 + Glycine = H2O2 + Glyoxalate + NH4+
- VMH GLYO1: O2 + Water + Glycine => Hydrogen peroxide + Ammonium + glyoxylate
- VMH GLYO1i: O2 + Water + Glycine => Hydrogen peroxide + Ammonium + glyoxylate
- VMH GLYOp: O2 + Water + Glycine => Hydrogen peroxide + glyoxylate + Ammonium
